Organism: Bos taurus
Type: enzyme
General function: Involved in transcription factor activity

## Associated metabolites
Zinc

Protein: ZNF274 protein (gene ZNF274, UniProt A6QPT6, BMDBP02332)